# Aclidinium bromide and formoterol fumarate
KEGG drug D11857
Also called: Duaklir pressair (TN)

[Properties]
  Component: Aclidinium bromide, Formoterol fumarate

[Efficacy]
  Bronchodilator

[Diseases]
  Chronic obstructive pulmonary disease

[Metabolism]
  Enzyme: UGT

[Class]
  Metabolizing enzyme substrate
  DG02924  UGT substrate

[Classification]
  Anatomical Therapeutic Chemical (ATC) classification > R RESPIRATORY SYSTEM > R03 DRUGS FOR OBSTRUCTIVE AIRWAY DISEASES > R03A ADRENERGICS, INHALANTS > R03AL Adrenergics in combination with anticholinergics incl. triple combinations with corticosteroids > R03AL05 Formoterol and aclidinium bromide
  USP drug classification > Respiratory Tract/Pulmonary Agents > Bronchodilator Combinations > Aclidinium Bromide/ Formoterol Fumarate
  Drug groups > Metabolizing enzyme substrate > DG02924  UGT substrate
  New drug approvals in Europe [br08329.html] > European public assessment reports (EPAR) authorised medicine
  Drug metabolizing enzymes and transporters [br08309.html] > Drug metabolizing enzymes

[Comment]
  Formoterol is primarily metabolized by UDP-glucuronosyltransferase (UGT).
  ATC code: R03AL05
  Product: D11857<US>

[Cross-references]
  PubChem: 433774532
